MetaCyc pathway: fumigaclavine biosynthesis

8 reactions in ModelSEED biochemistry, ordered through shared intermediates.

1. rxn21730 | RXN-11366.c | Acetyl-CoA + fumigaclavine B <=> CoA + fumigaclavine A
2. rxn21731 | RXN-11367.c | DMAPP + fumigaclavine A <=> PPi + fumigaclavine C
3. rxn43254 | unnamed reaction | NADPH + H+ + Chanoclavine-I aldehyde => NADP + (6R,7R)-N-methyl-7-(2-methyl-3-oxopropyl)-2-azatricyclo[6.3.1.04,12]dodeca-1(11),3,8(12),9-tetraen-6-aminium | EC 1.3.1.100; dG'0 -14.7 +/- 0.5 kcal/mol (eQuilibrator)
4. rxn40541 | unnamed reaction | (6R,7R)-N-methyl-7-(2-methyl-3-oxopropyl)-2-azatricyclo[6.3.1.04,12]dodeca-1(11),3,8(12),9-tetraen-6-aminium => H2O + 6,8-Dimethyl-6,7-didehydroergoline
5. rxn40052 | festuclavine:NAD+ oxidoreductase | NADH + H+ + 6,8-Dimethyl-6,7-didehydroergoline => NAD + Festuclavine | EC 1.5.1.44
6. rxn43074 | unnamed reaction | Festuclavine => (2R,3S,4S,7R)-3-hydroxy-4,6-dimethyl-6,11-diazatetracyclo[7.6.1.02,7.012,16]hexadeca-1(16),9,12,14-tetraen-6-ium
7. rxn43562 | fumigaclavine B acetylase | Acetyl-CoA + (2R,3S,4S,7R)-3-hydroxy-4,6-dimethyl-6,11-diazatetracyclo[7.6.1.02,7.012,16]hexadeca-1(16),9,12,14-tetraen-6-ium <=> CoA + (2R,3S,4S,7R)-3-(acetyloxy)-4,6-dimethyl-6,11-diazatetracyclo[7.6.1.02,7.012,16]hexadeca-1(16),9,12,14-tetraen-6-ium | EC 2.3.1.205; dG'0 1.7 +/- 0.6 kcal/mol (eQuilibrator)
8. rxn46335 | unnamed reaction | DMAPP + (2R,3S,4S,7R)-3-(acetyloxy)-4,6-dimethyl-6,11-diazatetracyclo[7.6.1.02,7.012,16]hexadeca-1(16),9,12,14-tetraen-6-ium => PPi + (2R,3S,4S,7R)-3-(acetyloxy)-4,6-dimethyl-10-(2-methylbut-3-en-2-yl)-6,11-diazatetracyclo[7.6.1.02,7.012,16]hexadeca-1(16),9,12,14-tetraen-6-ium | EC 2.5.1.100

Classes: Indole Alkaloid Biosynthesis; Alkaloid Biosynthesis; Nitrogen-Containing Secondary Compound Biosynthesis; Secondary Metabolite Biosynthesis